SFL1 regulon
Saccharomyces cerevisiae S288C, Gene Ontology annotations (SGD)

Regulator gene: S000005666, Sfl1p

Targets (4):
- CYC8 (S000000316), transcription regulator CYC8: target of DNA-binding transcription factor activity, RNA polymerase II-specific, physical interaction, PMID 11399075
- SSN2 (S000002851), Ssn2p: target of DNA-binding transcription factor activity, RNA polymerase II-specific, physical interaction, PMID 9755175
- SSN8 (S000004970), cyclin-dependent protein serine/threonine kinase regulator SSN8: target of DNA-binding transcription factor activity, RNA polymerase II-specific, physical interaction, PMID 9755175
- SIN4 (S000005180), Sin4p: target of DNA-binding transcription factor activity, RNA polymerase II-specific, physical interaction, PMID 9755175
